Candidate Homo sapiens genes, from OCR of the figure and alias matching: HGF, EGFR, IGF1R, GRB2, CTNNB1, PDK1, APC, MTOR, BCL2, VHL, MCL1

Caption: Mechanisms of MET and/or RON activation, signaling pathway, and biological consequence. Activation of MET and/or RON in CRAC cells, in general, is mediated through five events including ligand binding, activating mutation, receptor overexpression, aberrant splicing/alternative initiation, and transactivation through other RTKs such as EGFR and IGF-1R. HGF or MSP-induced MET and/or RON activation, a classical model, is functional through phosphorylation of several critical tyrosine residues and creates the C-terminal functional docking site, which recruits cytoplasmic molecules such as SOS and GRB2. The negative modulator c-CBL, a ubiquitin ligase, also binds the docking site and mediates MET and/or RON endocytosis and degradation. Multiple signaling pathways, such as RAS/MAP kinase, PI3K/AKT, Wnt/β-catenin, and TGF-β/SMAD pathways are activated upon MET and/or RON phosphorylation in CRAC cells, which creates a complex intracellular signaling network. The biological consequence is induction of EMT in CRAC cells leading to increased cellular survival, invasiveness, chemoresistance, and tumorigenic stemness. Briefly, activation of the RAS/MAP kinase cascade stimulates MET and/or RON-mediated activities such as cellular survival, invasiveness, chemoresistance, and tumorigenic stemness through regulating various gene expressions and cellular activities. Activated Erk1/2 also stimulates RSK-2, which regulates not only gene transcription but also cytoskeleton re-organization to cause the EMT-like phenotype. The PI3K-AKT pathway is essential in MET and/or RON-mediated cellular invasive growth and chemoresistance. Activated AKT inhibits GSK-3β by phosphorylation, resulting in MET and/or RON signaling cross-talking with the β-catenin pathway. AKT signaling is also linked to MET and/or RON-induced mTOR phosphorylation, which releases HIF-1α from the VHL. Similarly, mTOR stimulates p70S6 kinase, which activates certain transcription factors leading to increased gene expression. AKT also stimulates 14-3-3 phosphorylation, which displaces α6β4 integrin from its location at hemidesmosomes and re-localizes it to lamellipodia for cell motility. MET and/or RON activation also collaborates with TGF-β mediated Smad2/3 signaling and regulates CRAC cell EMT-like phenotypes, leading to cellular senescence, migration, and chemoresistance. Studies also show that MET and/or RON activation regulate β-catenin dephosphorylation by activating DVL, leading to β-catenin accumulation and nuclear translocation for activating gene transcription. ABL, Abelson murine leukemia viral oncogene homolog; AKT, BCL-2, B cell lymphoma-2; BIM, Bcl-2-like protein 11; CBL, protein kinase B; APC, adenomatous polyposis coli; AXIN, axis inhibition protein; CBP, CREB-binding protein; CREB, cAMP response element-binding protein; DVL, disheveled; Erk, extracellular signal-regulated kinase; FRAP, FKBP12-rapamycin-associated protein; FOXO3a, forkhead box O3; GRB2, growth factor receptor-bound protein; GSK, glycogen synthase kinase; MCL-1, myeloid cell leukemia 1; MEK, mitogen-activated protein kinase-kinase; MNK, mitogen-activated protein kinase interacting protein; mTOR, mammalian target of rapamycin; P70S6K, rribosomal protein S6 kinase beta-1; PDK1, 3-phosphoinositide-dependent protein kinase-1; PI3K, phosphatidyl-inositol 3 kinase; Raf, rapidly accelerated fibrosarcoma; RAS, reticular activating system; RSK-2, p90 ribosomal S6 kinase-2; Smad, small mothers against decapentaplegic; SOS, son of sevenless; TGF, transforming growth factor; VHL, von Hippel-Lindau protein
Paper: MET and RON receptor tyrosine kinases in colorectal adenocarcinoma: molecular features as drug targets and antibody-drug conjugates for therapy. Hang-Ping Yao, et al. J Exp Clin Cancer Res. 2020;39:198. PMC7510328, F2
Pathway figure: MET and/or RON activation, signaling pathway, and biological consequence
